Regulon: MalR regulon
Organism: Staphylococcus haemolyticus JCSC1435
Source: RegPrecise 3
Regulator type: Transcription factor
Regulation mode: repressor
Size: 2 genes in 1 operons
Method: comparative genomics reconstruction; positions are relative to the first gene's start codon
Biological process: Maltose utilization; Maltodextrin utilization
Effector: Maltose
Regulator family: LacI
Regulator locus tag: SH1407
Regulog: MalR - Staphylococcaceae

Regulated operons:
Operon malR-malA
  Site: TTATGCAAACGATTGCATTA at -228 (score 6.6)
  malR (SH1407): Maltose operon transcriptional repressor MalR, LacI family
  malA (SH1408): Alpha-glucosidase (EC 3.2.1.20)
